Pathway figure: Gut-lung axis: Gut microbiota changes associated with pulmonary fibrosis in mouse models induced by bleomycin
Paper: The gut-lung axis: Gut microbiota changes associated with pulmonary fibrosis in mouse models induced by bleomycin. Yunyun Quan, et al. Front Pharmacol. 2022;13:985223. PMC9561135, F10
Automatic matches of the figure's words to Homo sapiens gene names (unchecked): BLM, CDH1, TNF, BAX, TGFBR1, TGFBR2, SMAD2, SMAD3, COL1A1, COL3A1

Caption: The potential molecular mechanisms of BLM on PF and the influence on GM. (A) The potential molecular mechanisms of BLM on PF in caspase-3 apoptosis signaling pathway and TGF-β/SMAD fibrosis signaling pathway. (B) The potential influence on GM of BLM.
